Reaction: an [Equine arteritis virus RNA-directed RNA polymerase] + an [Equine arteritis virus helicase] + an [Equine arteritis virus non-structural protein 11] + an [Equine arteritis virus non-structural protein 12] + an [Equine arteritis virus non-structural protein 5] + an [Equine arteritis virus non-structural protein 6] + an [Equine arteritis virus non-structural protein 7] + an [Equine arteritis virus non-structural protein 8] = an [Equine arteritis virus replicase polyprotein 1ab] + H2O
Not balanced or not checked.

The same reaction in each source database:
- MetaCyc: H2O + an [Equine arteritis virus replicase polyprotein 1ab] => an [Equine arteritis virus non-structural protein 8] + an [Equine arteritis virus non-structural protein 7] + an [Equine arteritis virus non-structural protein 6] + an [Equine arteritis virus non-structural protein 5] + an [Equine arteritis virus non-structural protein 12] + an [Equine arteritis virus non-structural protein 11] + an [Equine arteritis virus RNA-directed RNA polymerase] + an [Equine arteritis virus helicase]
- ModelSEED: H2O + MONOMER-12959 = MONOMER-12961 + MONOMER-12962 + MONOMER-12963 + MONOMER-12964 + MONOMER-12965 + MONOMER-12966 + MONOMER-12967 + MONOMER-12968

Names: equine arterivirus serine peptidase
EC numbers: 3.4.21.114 (equine arterivirus serine peptidase)
Source identifiers: MetaCyc 3.4.21.114-RXN, ModelSEED rxn42759
MetaNetX MNXR115474
